MNXR182010: FAD-dependent malate dehydrogenase

Reaction: (S)-malate + phylloquinone = phylloquinol + oxaloacetate
Mass and charge balanced.
Compounds:
- (S)-malate (MNXM1107192; chebi:15589), C4H4O5, charge -2, SMILES O=C([O-])C[C@H](O)C(=O)[O-]
- phylloquinone (MNXM1364296; chebi:18067), C31H46O2, charge 0, SMILES CC1=C(C/C=C(\C)CCC[C@H](C)CCC[C@H](C)CCCC(C)C)C(=O)C2=C(C=CC=C2)C1=O
- phylloquinol (MNXM1364297; chebi:28433), C31H48O2, charge 0, SMILES CC1=C(C/C=C(\C)CCC[C@H](C)CCC[C@H](C)CCCC(C)C)C(O)=C2C=CC=CC2=C1O
- oxaloacetate (MNXM46; chebi:16452), C4H2O5, charge -2, SMILES O=C([O-])CC(=O)C(=O)[O-]
EC numbers: 1.1.5.4 (malate dehydrogenase (quinone))

The same reaction in each source database:
- ModelSEED rxn36757 (FAD-dependent malate dehydrogenase; (S)-malate:(acceptor) oxidoreductase; (S)-malate:quinone oxidoreductase; FAD-dependent malate-vitamin K reductase; L-malate-quinone oxidoreductase; MALATE-DEHYDROGENASE-ACCEPTOR-RXN.c.metaexp.2-METHYL-3-PHYTYL-14-NAPHTHOQUINONE_CPD-12831; MQO; malate dehydrogenase (acceptor); malate dehydrogenase (quinone); malate quinone oxidoreductase; malate-vitamin K reductase; malate:quinone oxidoreductase; malate:quinone reductase): L-Malate + Vitamin K1 = Oxaloacetate + Phytonadiol
- ModelSEED rxn36763 (FAD-dependent malate dehydrogenase; (S)-malate:(acceptor) oxidoreductase; (S)-malate:quinone oxidoreductase; FAD-dependent malate-vitamin K reductase; L-malate-quinone oxidoreductase; MALATE-DEHYDROGENASE-ACCEPTOR-RXN.e.metaexp.2-METHYL-3-PHYTYL-14-NAPHTHOQUINONE_CPD-12831; MQO; malate dehydrogenase (acceptor); malate dehydrogenase (quinone); malate quinone oxidoreductase; malate-vitamin K reductase; malate:quinone oxidoreductase; malate:quinone reductase): L-Malate + Vitamin K1 = Oxaloacetate + Phytonadiol
